Caption: The chemical structures of scopoletin and scopolin and their biosynthetic pathway in Arabidopsis thaliana . Cloned and characterized genes encoding enzymes for scopoletin and scopolin biosynthesis are shown. The corresponding references [,-] are listed in the Reference section. The isoenzymes indicated by an asterisk (*) were functionally annotated by the in-house Ensemble Enzyme Prediction Pipeline (E2P2, version 2.0) (Plant Metabolic Network, http://pmn.plantcyc.org/ARA). The presented molecules were created using https://www.emolecules.com/ website. (4CL1) 4-coumarate:CoA ligase 1. (4CL2) 4-coumarate:CoA ligase 2. (4CL3) 4-coumarate:CoA ligase 3. (4CL5) 4-coumarate:CoA ligase 5. (C3H) p-coumaroyl 3′-hydroxylase. (CCoAOMT1) caffeoyl coenzyme A dependent O-methyltransferase 1. (CCoAOMT7) caffeoyl coenzyme A dependent O-methyltransferase 7. (F6′H1) feruloyl-CoA 6′-hydroxylase 1. (F6′H2) feruloyl-CoA 6′-hydroxylase 2. (HCT) shikimate O-hydroxycinnamoyltransferase. (OMT1) caffeate O-methyltransferase 1. (TSM1) tapetum-specific O- methyltransferase.
Paper: Identification of QTLs affecting scopolin and scopoletin biosynthesis in Arabidopsis thaliana. Joanna Siwinska, et al. BMC Plant Biol. 2014;14:280. PMC4252993, F1
Pathway figure: The chemical structures of scopoletin and scopolin and their biosynthetic pathway in Arabidopsis thaliana
